Protein: PIAS1 (protein inhibitor of activated STAT 1)
Species: Homo sapiens
Database: PhosphoSitePlus regulatory sites
Protein type: EC 6.3.2.-; Nuclear receptor co-regulator; SUMO LIGASE; SUMO conjugating system; SUMO ligase; Transcription, coactivator/corepressor
UniProt: O75925

Modified sites with a known effect (13):
- S13 phosphorylation: ELKQMVMsLRVSELQ | function: protein degradation | process: translation, inhibited | PMID 26157031
- S17 phosphorylation: MVMSLRVsELQVLLG | function: protein degradation; molecular association, regulation | process: translation, inhibited | protein binding: HECTD2 (induced) | PMID 26157031
- K30 ubiquitylation: LGYAGRNkHGRKHEL | function: protein degradation | process: translation, inhibited | PMID 26157031
- K117 sumoylation: PVSLLGPkHELELPH | function: protein degradation; ubiquitination; intracellular localization | protein binding: MDM2 (induced) | note: sumoylated PIAS1/SUMO3 induced AR cytoplasmic translocation and subsequent ubiquitination-mediated degradation;  AR caused by sumoylated PIAS1 to its proteasome-dependent degradation;  MDM2 is recruited to induce AR degradation; cytoplasmic localization (K388),  AR-PIAS1- or SUMO3-modified PIAS1 interactions, AR and sumoylated PIAS1 complex | PMID 31620784; 31752909
- K137 sumoylation: HPVHPDIkLQKLPFY | domain PINIT | function: intracellular localization | PMID 32047143
- K238 sumoylation: PGYLPPTkNGVEPKR | domain PINIT | function: intracellular localization | PMID 32047143
- R303 dimethylation: RLRAKGIrNPDHSRA | process: cell growth, inhibited; transcription, inhibited; signaling pathway regulation | note: negative regulation of STAT1 signaling/activation | PMID 19136629
- K315 sumoylation: SRALIKEkLTADPDS | function: intracellular localization | PMID 32047143
- S466 phosphorylation: VIDLTIDsSSDEEEE | function: molecular association, regulation | process: transcription, inhibited | protein binding: SUMO2 (induced); SUMO1 (induced); UBC9 (induced) | PMID 19217413; 24174529
- S467 phosphorylation: IDLTIDSsSDEEEEE | function: molecular association, regulation | process: transcription, inhibited | protein binding: SUMO2 (induced); SUMO1 (induced); UBC9 (induced) | PMID 19217413; 24174529
- S468 phosphorylation: DLTIDSSsDEEEEEP | function: molecular association, regulation | process: transcription, inhibited | protein binding: SUMO2 (induced); SUMO1 (induced); UBC9 (induced) | PMID 19217413; 24174529
- S510 phosphorylation: SPVSRTPsLPAVDTS | function: sumoylation; enzymatic activity, induced | note: AMPK activation-induced ML3 SUMOylation | PMID 27256105
- S522 phosphorylation: DTSYINTsLIQDYRH | function: sumoylation; enzymatic activity, induced | process: transcription, inhibited | note: ; PIAS1 S522A expression inhibits TNF-induced sumoylation of p53;  inhibits inflammatory genes expression | PMID 23202365
